Possible Homo sapiens genes, matched automatically to the figure's text: SOX2, CDX2, IHH, TCF4, BARX1, SI, CTNNB1, DKK1

Caption: WNT signaling must be inhibited in the foregut and induced in the midgut and hindgut for proper regionalization of the GI tract epithelium. In the developing stomach, WNT signaling must be inhibited for proper gastric epithelial development. The absence of WNT is critical for establishment of SOX2 expression in this domain. The mesenchymal transcription factor BARX1 is required to inhibit WNT signaling in the foregut domain. BARX1 induces expression of the WNT inhibitors known as SFRPs (secreted frizzled-related proteins). In this environment of low WNT, proper formation of the stratified squamous epithelium of the esophagus, forestomach and glandular columnar epithelium of the hindstomach occurs. In the absence of BARX1, WNT is upregulated. The esophagus and forestomach epithelia take on a “squamo-glandular” hybrid structure whereas the hindstomach epithelium becomes intestinalized. BAPX1, another gastric mesenchymal factor, also contributes to differentiation of the gastric versus intestinal domains. In posterior endoderm regions, WNT signaling is permitted, and CDX2 is induced. In the colon, loss of the WNT effectors TCF1 and TCF4 blocks posterior gut development. Additionally, cross talk between HH and WNT is required to generate the simple columnar epithelium of the colon. In the absence of IHH, WNT is perturbed, and the epithelium is anteriorized. The table summarizes phenotypes in loss and gain of function experiments involving WNT activators and repressors, as well as proteins involved in cross talk with the WNT pathway, during GI tract development and epithelial morphogenesis.
Paper: Patterning the gastrointestinal epithelium to confer regional-specific functions. Cayla A. Thompson, et al. Dev Biol. 2018 Mar 15;435(2):97-108. PMC6615902, F4
Pathway figure: WNT signaling and regionalization of the GI tract epithelium
